Protein: Cnr1 (cannabinoid receptor 1)
Species: Mus musculus
Database: PhosphoSitePlus regulatory sites
Protein type: GPCR, family 1; Membrane protein, integral; Membrane protein, multi-pass; Receptor, GPCR
UniProt: P47746

Modified sites with a known effect (8):
- S426 phosphorylation: TAQPLDNsMGDSDCL | function: receptor desensitization, induced | PMID 24719095
- S430 phosphorylation: LDNSMGDsDCLHKHA | function: receptor desensitization, induced | PMID 24719095
- T461 phosphorylation: TVKIAKVtMSVSTDT | function: receptor desensitization, induced | PMID 22014214
- S463 phosphorylation: KIAKVTMsVSTDTSA | function: receptor desensitization, induced | PMID 22014214
- S465 phosphorylation: AKVTMSVsTDTSAEA | function: receptor desensitization, induced | PMID 22014214
- T466 phosphorylation: KVTMSVStDTSAEAL | function: receptor desensitization, induced | PMID 22014214
- T468 phosphorylation: TMSVSTDtSAEAL__ | function: receptor desensitization, induced | PMID 22014214
- S469 phosphorylation: MSVSTDTsAEAL___ | function: receptor desensitization, induced | PMID 22014214
